Organisms with evidence: Chlamydomonas reinhardtii Traceable author statement to experimental support [Magneschi12], Dasytricha ruminantium
Source: MetaCyc
The source copy stores no step order; order and directions below are inferred from shared metabolites.

Steps:
1. pyruvate + coenzyme A + 2 oxidized ferredoxin [iron-sulfur] cluster <=> acetyl-CoA + CO2 + 2 reduced ferredoxin [iron-sulfur] cluster + H+ (EC 1.2.7.1)
   enzyme: pyruvate:ferredoxin oxidoreductase [Sulfolobus tokodaii], encoded by ST2300 (P72578); cofactors: a [4Fe-4S] iron-sulfur cluster, thiamine diphosphate, Mg2+
   enzyme: pyruvate synthase [Methanothermobacter thermautotrophicus], encoded by porA (MTH_1739) + porB (MTH_1738) + porC (MTH_1740) + porD (MTH_1740.1); cofactors: a [4Fe-4S] iron-sulfur cluster
   enzyme: pyruvate:ferredoxin oxidoreductase, gene not recorded; cofactors: thiamine diphosphate
   enzyme: pyruvate synthase, gene not recorded
   enzyme: pyruvate:ferredoxin oxidoreductase, gene not recorded (protein α subunit + β subunit); cofactors: a [4Fe-4S] iron-sulfur cluster, thiamine diphosphate; inhibited by coenzyme A (competitive)
   enzyme: pyruvate-ferredoxin oxidoreductase, gene not recorded
   enzyme: pyruvate:ferredoxin oxidoreductase [Thermotoga maritima], encoded by porA (TM_0017) + porB (TM_0018) + porC (TM_0015) + porD (TM_0016); cofactors: a [2Fe-2S] iron-sulfur cluster, a [4Fe-4S] iron-sulfur cluster, thiamine diphosphate; inhibited by nitrite
   enzyme: pyruvate:ferredoxin oxidoreductase [Trichomonas vaginalis], encoded by pfoA (Q27088); cofactors: a [4Fe-4S] iron-sulfur cluster, thiamine diphosphate; inhibited by acetyl-CoA (competitive)
   enzyme: pyruvate synthase [Clostridium acetobutylicum], encoded by pfoA (Q97GY6); cofactors: thiamine diphosphate; inhibited by coenzyme A
   enzyme: pyruvate-ferredoxin oxidoreductase, gene not recorded (protein pyruvate-ferredoxin oxidoreductase subunit); cofactors: thiamine, an iron-sulfur cluster
   enzyme: pyruvate:ferredoxin oxidoreductase [Hydrogenobacter thermophilus], encoded by porA (Q9LBF9) + porB (Q9LBF8) + porG (Q9LBF7) + porD (Q9LBG0)
   enzyme: pyruvate ferredoxin oxidoreductase, gene not recorded (protein pyruvate ferredoxin oxidoreductase α subunit + pyruvate ferredoxin oxidoreductase β subunit + pyruvate ferredoxin oxidoreductase δ subunit + pyruvate ferredoxin oxidoreductase γ subunit)
   enzyme: pyruvate:ferredoxin oxidoreductase, gene not recorded
   enzyme: pyruvate synthase [Pyrococcus furiosus], encoded by porG, porD, porB, porA
   enzyme: pyruvate synthase [Hydrogenobacter thermophilus], encoded by porE
   enzyme: pyruvate synthase [Methanococcus maripaludis], encoded by porD, porC, porB, porA
   enzyme: pyruvate synthase [Chlamydomonas reinhardtii], encoded by PFR1
2. phosphate + acetyl-CoA <=> acetyl phosphate + coenzyme A (EC 2.3.1.8)
   enzyme: phosphotransacetylase [Lactobacillus sanfranciscensis], encoded by pta (Q9F1X6)
   enzyme: phosphotransacetylase [Clostridium acetobutylicum], encoded by pta (CA_C1742); activated by K+, ammonium; inhibited by Na+
   enzyme: phosphate acetyltransferase [Escherichia coli], encoded by pta (b2297); activated by phosphoenolpyruvate, pyruvate; inhibited by NADH (noncompetitive), pyruvate, NADPH (noncompetitive), phosphoenolpyruvate, ATP (noncompetitive), ADP (noncompetitive); located in cytosol
   enzyme: phosphotransacetylase, gene not recorded; cofactors: K+; inhibited by phosphate, Na+, sulfate, arsenate
   enzyme: phosphate acetyltransferase [Mycoplasma pneumoniae], encoded by pta (MPN_428); located in cytosol
   enzyme: phosphotransacetylase, gene not recorded
   enzyme: phosphate acetyltransferase [Paracoccus denitrificans], encoded by pta (P39197)
   enzyme: phosphate acetyltransferase, gene not recorded
   enzyme: phosphate acetyltransferase [Roseovarius nubinhibens], encoded by pta (A3SR26)
   enzyme: phosphate acetyltransferase [Escherichia coli], encoded by eutD (b2458); activated by pyruvate; located in cytosol
   enzyme: phosphate acetyltransferase [Chlamydomonas reinhardtii], encoded by PAT2 (A8IZZ9); located in chloroplast
   enzyme: phosphate acetyltransferase [Thermotoga maritima], encoded by pta (TM_1130); activated by Mg2+, ammonium chloride; inhibited by ammonium sulfate; located in cytosol
   enzyme: phosphate acetyltransferase [Salmonella enterica], encoded by pduL (STM2047)
   enzyme: phosphate acetyltransferase [Clostridium kluyveri], encoded by pta (A5N801)
   enzyme: phosphate acetyltransferase [Methanosarcina thermophila], encoded by pta; located in plasma membrane
3. ADP + acetyl phosphate <=> ATP + acetate (EC 2.7.2.15, 2.7.2.1)
   enzyme: acetate kinase [Salmonella enterica], encoded by eutP (STM2469), eutQ (STM2468)
   enzyme: acetate kinase, gene not recorded
   enzyme: acetate kinase [[Clostridium] sticklandii], encoded by ackA (E3PRH0)
   enzyme: acetate kinase [Escherichia coli], encoded by purT (b1849); located in cytosol
   enzyme: acetate kinase [Thermotoga maritima], encoded by ackA (TM_0274); cofactors: Mn2+; located in cytosol
   enzyme: acetate kinase [Clostridium acetobutylicum], encoded by ackA (CA_C1743); cofactors: Mn2+; inhibited by p-hydroxymercuribenzoate, Hg2+
   enzyme: acetate kinase, gene not recorded (protein Ack); cofactors: Mg2+; inhibited by phenylglyoxal, diethylpyrocarbonate
   enzyme: acetate kinase, gene not recorded; activated by Mg2+ (allosteric)
   enzyme: acetate kinase [Escherichia coli], encoded by ackA (b2296); cofactors: Mg2+; inhibited by p-chloromercuribenzoate; located in cytosol
   enzyme: acetate kinase [Chlamydomonas reinhardtii], encoded by ACK1 (A8J000); located in chloroplast
   enzyme: acetate kinase [Clostridium kluyveri], encoded by ackA (CKL_1391)
   enzyme: acetate kinase [Mycoplasma pneumoniae], encoded by ackA (MPN_533); located in cytosol
   enzyme: acetate kinase [Methanosarcina thermophila], encoded by ack

Genes (19): ST2300, porA, porB, porC, porD, pfoA, porG, porE, PFR1, pta, eutD, PAT2, pduL, eutP, ackA, purT, ACK1, eutQ, ack

This is the pathway pyruvate fermentation to acetate VII

Identifier: PWY-5600
Synonyms: acetate fermentation; pyruvic acid fermentation to acetic acid VII
Pathway class: Pyruvate Fermentation to Acetate
Part of: superpathway of fermentation (Chlamydomonas reinhardtii)
Sub-pathways: acetate and ATP formation from acetyl-CoA I
Linked pathways: pyruvate -> glycolysis I (from glucose 6-phosphate)
Expected taxonomic range: Eukaryota
Key reactions: phosphate acetyltransferase; pyruvate synthase
References: PMID 15987839, 10343, 6803778, 6293462, 3924032

Summary:
The rumen holotrich protozoon Dasytricha ruminantium produces acetate, butanoate, lactate, CO2and H2 by the fermentation of various soluble sugars [PMID 10343].

Like some other anaerobic protozoal species, Dasytricha ruminantium lacks mitochondria, and instead possesses a unique organelle called the hydrogenosome [PMID 6803778]. Like mitochondria, the hydrogenosomes are surrounded by double membranes, but unlike mitochondria they contain no DNA.

As in other anaerobic eukaryotes that contain hydrogenosomes, such as Trichomonas vaginalis, the key step of pyruvate oxidative decarboxylation, along with formation of acetyl-CoA, is catalyzed in Dasytricha ruminantium by the hydrogenosomal protein pyruvate synthase (also known as pyruvate:ferredoxin oxidoreductase) and not by the ubiquitous pyruvate dehydrogenase multienzyme complex.

However, the following step of the pathway, in which acetyl-CoA is converted into acetate, is catalyzed in a route that is very unusual among eukaryotes, and involves the intermediate acetyl phosphate [PMID 6293462]. These two reactions are catalyzed by phosphate acetyltransferase and acetate kinase.

Dasytricha ruminantium also produces butyrate from acetyl-CoA [PMID 3924032]. The corresponding enzymes have been detected: acetyl-CoA:acetyl-CoA acetyltransferase, 3-hydroxybutyryl-CoA dehydrogenase, hydroxyacyl-CoA hydrolyase, 3-hydroxyacyl-CoA reductase, phosphate butyryltransferase, and butyrate kinase, which catalyzes the energy conserving step. Butyrate production happens in the cytosol. since Acetyl-CoA is produced in the hydrogenosome, it is probably exported into the cytosol [Muller88a].
